MNXR205513: reaction in the MetaNetX namespace

Reaction: 10 NADH + 6 FADH2 + No description = (7Z,10Z,13Z,16Z)-docosatetraenoyl-CoA + 6 FAD + 10 CoA + 10 NAD(+) + 10 H2O
Not balanced or not checked.
Compounds:
- NADH (MNXM10; chebi:57945), C21H27N7O14P2, charge -2, SMILES NC(=O)C1=CN([C@@H]2O[C@H](COP(=O)([O-])OP(=O)([O-])OC[C@H]3O[C@@H](N4C=NC5=C4N=CN=C5N)[C@H](O)[C@@H]3O)[C@@H](O)[C@H]2O)C=CC1
- FADH2 (MNXM1105762; chebi:58307), C27H33N9O15P2, charge -2, SMILES CC1=CC2=C(C=C1C)N(C[C@H](O)[C@H](O)[C@H](O)COP(=O)([O-])OP(=O)([O-])OC[C@H]1O[C@@H](N3C=NC4=C3N=CN=C4N)[C@H](O)[C@@H]1O)C1=C(N2)C(=O)NC(=O)N1
- No description (MNXM1581076; vmhM:1accoa)
- (7Z,10Z,13Z,16Z)-docosatetraenoyl-CoA (MNXM1104760; chebi:73856), C43H66N7O17P3S, charge -4, SMILES CCCCC/C=C\C/C=C\C/C=C\C/C=C\CCCCCC(=O)SCCNC(=O)CCNC(=O)[C@H](O)C(C)(C)COP(=O)([O-])OP(=O)([O-])OC[C@H]1O[C@@H](N2C=NC3=C2N=CN=C3N)[C@H](O)[C@@H]1OP(=O)([O-])[O-]
- FAD (MNXM1364149; chebi:57692), C27H33N9O15P2, charge 0, SMILES CC1=CC2=C(C=C1C)N(C[C@H](O)[C@H](O)[C@H](O)COP(=O)(O)OP(=O)(O)OC[C@H]1O[C@@H](N3C=NC4=C3N=CN=C4N)[C@H](O)[C@@H]1O)C1=NC(=O)NC(=O)C1=N2
- CoA (MNXM727276; chebi:57287), C21H32N7O16P3S, charge -4, SMILES CC(C)(COP(=O)([O-])OP(=O)([O-])OC[C@H]1O[C@@H](N2C=NC3=C2N=CN=C3N)[C@H](O)[C@@H]1OP(=O)([O-])[O-])[C@@H](O)C(=O)NCCC(=O)NCCS
- NAD(+) (MNXM8; chebi:57540), C21H26N7O14P2, charge -1, SMILES NC(=O)C1=CC=C[N+]([C@@H]2O[C@H](COP(=O)([O-])OP(=O)([O-])OC[C@H]3O[C@@H](N4C=NC5=C4N=CN=C5N)[C@H](O)[C@@H]3O)[C@@H](O)[C@H]2O)=C1
- H2O (WATER; mnx:WATER), H2O, charge 0, SMILES [H]O[H]

The same reaction in each source database:
- VMH HMR_3421: 10 Water + 10 Nicotinamide adenine dinucleotide + 10 Coenzyme A + 6 Flavin adenine dinucleotide oxidized + adrenyl coenzyme A => 10 h + 10 Nicotinamide adenine dinucleotide - reduced + 1accoa + 6 Flavin adenine dinucleotide reduced
